EC 1.11.1.18: bromide peroxidase (BRENDA) (part 4 of 4)

Purification:
- ammonium sulfate precipitation, Ni-NTA column chromatography, and DE52 gel filtration; Laurencia nipponica [Kaneko 2014]
- BPO 1; Kitasatospora aureofaciens [Weng 1991]
- BPO 2; Kitasatospora aureofaciens [Weng 1991]
- isolation of three forms of CoVBPO: nVBPO which is isolated directly from the algal species, sVBPO which is produced in a soluble form by Escherichia coli and rVBPO which is expressed by Escherichia coli as inclusion bodies and subsequently refolded; Corallina officinalis [Coupe 2007]
- Na3VO4 is added to the crude extract (1.12 mg protein/ml) followed by heat treatment at 70°C for 2 h, 30-55% (w/v) ammonium sulfate precipitation and DEAE-52column chromatography; Corallina officinalis [Zhang 2011]
- native enzyme VBrPO(AnII) from algal powder by liquid-liquid-partitioning, dialysis, and ultracentrifugation; Ascophyllum nodosum [Radlow 2018]
- Ni2+-charged HiTrap chelating column chromatography; Kitasatospora aureofaciens [Chen 2009]
- nonhaem-type bromoperoxidase BPO1a; Streptomyces griseus [Zeiner 1988]
- nonhaem-type bromoperoxidase BPO1b; Streptomyces griseus [Zeiner 1988]
- nonhaem-type bromoperoxidase BPO3; Streptomyces griseus [Zeiner 1988]
- phenyl Sepharose column chromatography and Phenyl Sepharose gel filtration; Ascophyllum nodosum [Hartung 2008]
- recombiant His-tagged enzyme from Escherichia coli strain Rosetta 2 (DE3) by ammonium sulfate fractionation and nickel affinity chromatography followed by desalting gel filtration; Kitasatospora aureofaciens [China 2019]
- recombinant enzyme from Pichia pastoris strain X-33 by ultrafiltration, anion exchange chromatography, dialysis, and gel filtration; Thermothelomyces thermophilus [Ranjan 2016]

Application:
- environmental protection (CPO carries out a wide variety of oxidative reactions, changing the environmental impacts of organic matters); Leptoxyphium fumago [Wang 2019]
- synthesis (immobilization of enzyme on magnetic micrometre-sized particles in quantitative yields, with up to 40% retention of initial bromoperoxidase activity. The immobilized enzyme is stable with a half-life time of about 160 days. It serves as reusable catalyst for bromide oxidation with H2O2 in up to 14 consecutive experiments. Immobilized enzyme is used for methyl pyrrole-2-carboxylate conversion into derivatives of naturally occurring compounds e.g. from Agelas oroides with product selectivity of up to 75%); Ascophyllum nodosum [Wischang 2011]

Names used:
- cf. EC 3.1.3.8; Thermothelomyces thermophilus [Ranjan 2016]
- see also EC 1.11.1.10; Leptoxyphium fumago [Wang 2019, Chen 2018, Undiano 2021]
- apobromoperoxidase I; Ascophyllum nodosum [Wischang 2012]
- BPO; Corallina pilulifera, Kappaphycus alvarezii, Ascophyllum nodosum [Ohsawa 2001, Kamenarska 2007, Hartung 2008, Debnath 2018]
- BPO 1; Kitasatospora aureofaciens [Weng 1991]
- BPO 2; Kitasatospora aureofaciens [Weng 1991]
- BPO I; Ascophyllum nodosum [Hartung 2009]
- BPO-A1; Kitasatospora aureofaciens [Pelletier 1994, China 2019]
- BPO-A2; Kitasatospora aureofaciens [Chen 2009]
- BPO1; Neopyropia yezoensis [Matsuda 2015]
- bpoA1 (UniProt); Kitasatospora aureofaciens [China 2019]
- bromooperoxidase; Ascophyllum nodosum [McLauchlan 2018]
- bromoperoxidase; Ascophyllum nodosum, Neopyropia yezoensis, Kitasatospora aureofaciens, Corallina officinalis, Fragilariopsis cylindrus, Porosira glacialis [Hartung 2008, Matsuda 2015, China 2019, Debnath 2018, Archer 2019]
- bromoperoxidase A2; Kitasatospora aureofaciens [Chen 2009]
- bromoperoxidase I; Ascophyllum nodosum [Hartung 2009]
- bromoperoxidase II; Ascophyllum nodosum [Radlow 2018]
- bromoperoxidase-catalase; Streptomyces venezuelae [Knoch 1989]
- BrPO; Saccharina latissima, Laminaria hyperborea, Corallina officinalis, Fragilariopsis cylindrus, Porosira glacialis [Almeida 2001, Archer 2019]
- CoVBPO; Corallina officinalis [Coupe 2007]
- CVBPO; Corallina officinalis [Carter 2002]
- EC 1.11.1.10 (formerly); Ascophyllum nodosum [Hartung 2009]
- haeme-thiolate peroxidase; Leptoxyphium fumago [Undiano 2021]
- HAP phytase; Thermothelomyces thermophilus [Ranjan 2016]
- metal-free bromoperoxidase; Kitasatospora aureofaciens [China 2019]
- non-haem bromoperoxidase; Kitasatospora aureofaciens [Krenn 1988]
- non-haem bromoperoxidase BPO 1; Kitasatospora aureofaciens [Weng 1991]
- non-haem bromoperoxidase BPO 2; Kitasatospora aureofaciens [Weng 1991]
- non-haem bromoperoxidase BPO-A2; Kitasatospora aureofaciens [Pfeifer 1992]
- non-heme haloperoxidases; Pseudomonas fluorescens [Pelletier 1995]
- non-heme-type bromoperoxidase; Corallina pilulifera [Itoh 1988]
- nonhaem-type bromoperoxidase BPO 1a; Streptomyces griseus [Zeiner 1988]
- nonhaem-type bromoperoxidase BPO 1b; Streptomyces griseus [Zeiner 1988]
- nonhaem-type bromoperoxidase BPO 3; Streptomyces griseus [Zeiner 1988]
- nonheme bromoperoxidase; Pseudomonas putida, Corallina pilulifera [Itoh 1993]
- nVBPO (enzyme which is isolated directly from the algal species); Corallina officinalis [Coupe 2007]
- perhydrolase; Kitasatospora aureofaciens [China 2019]
- rVBPO (enzyme which is expressed by Escherichia coli as inclusion bodies and subsequently refolded); Corallina officinalis [Coupe 2007]
- St-Phy; Thermothelomyces thermophilus [Ranjan 2016]
- sVBPO (enzyme which is produced in a soluble form by Escherichia coli); Corallina officinalis [Coupe 2007]
- V-BPO; Corallina officinalis, Ascophyllum nodosum [Zhang 2011, Weyand 1999, Biswal 2019]
- V-BrPO; Macrocystis pyrifera, Fucus distichus, Corallina officinalis, Ascophyllum nodosum, Fragilariopsis cylindrus, Porosira glacialis [Soedjak 1990, Butler 1998, Archer 2019]
- V-containing-haloperoxidase; Ascophyllum nodosum [McLauchlan 2018]
- vanadate haloperoxidase; Thermothelomyces thermophilus [Ranjan 2016]
- vanadate-dependent bromoperoxidase I; Ascophyllum nodosum [Hartung 2009]
- vanadium bromoperoxidase; Ascophyllum nodosum, Ecklonia cava subsp. stolonifera, Corallina officinalis, Saccharina latissima, Laminaria hyperborea [Tromp 1990, Hara 1998, Carter 2002, Almeida 2001, Waller 2008, Zhang 2011]
- vanadium containing bromoperoxidase; Corallina pilulifera [Littlechild 2009]
- vanadium-bromoperoxidase; Corallina officinalis, Fragilariopsis cylindrus, Porosira glacialis [Archer 2019]
- vanadium-containing bromoperoxidase; Ascophyllum nodosum [Geethalakshmi 2009]
- vanadium-dependent bromoperoxidase; Corallina pilulifera, Corallina officinalis, Kappaphycus alvarezii, Ascophyllum nodosum, Synechococcus sp., Laurencia nipponica, Fragilariopsis cylindrus, Porosira glacialis [Ohshiro 2002, Coupe 2007, Kamenarska 2007, Waller 2008, Johnson 2011, Kaneko 2014, Archer 2019, McLauchlan 2018, Biswal 2019]
- vanadium-dependent bromoperoxidase 2; Synechococcus sp., Ascophyllum nodosum [Johnson 2011, Radlow 2018]
- vanadium-dependent haloperoxidase; Ascophyllum nodosum [Weyand 1996, Weyand 1999, McLauchlan 2018]
- vanadium-dependent peroxidase; Ascophyllum nodosum [Hartung 2008]
- vBPO; Ascophyllum nodosum [Waller 2008, Geethalakshmi 2009]
- VBPO1; Gracilaria changii [Baharum 2013]
- VBPO1 (isoform); Laurencia nipponica [Kaneko 2014]
- VBPO2; Ascophyllum nodosum [Radlow 2018]
- VBPO2 (isoform); Laurencia nipponica [Kaneko 2014]
- VBrPO; Ascophyllum nodosum [Biswal 2019]
- VBrPO(AnI); Ascophyllum nodosum [Hartung 2009, Wischang 2012]
- VBrPO(AnII); Ascophyllum nodosum [Radlow 2018]

References:
[Itoh 1993] Itoh, N.; Morinaga, N.; Kouzai, T. Oxidation of aniline to nitrobenzene by nonheme bromoperoxidase (1993), Biochem. Mol. Biol. Int., 29, 785-791.
[Soedjak 1990] Soedjak, H.S.; Butler, A. Characterization of vanadium bromoperoxidase from Macrocystis and Fucus: reactivity of vanadium bromoperoxidase toward acyl and alkyl peroxides and bromination of amines (1990), Biochemistry, 29, 7974-7981.
[Tromp 1990] Tromp, M.G.; Olafsson, G.; Krenn, B.E.; Wever, R. Some structural aspects of vanadium bromoperoxidase from Ascophyllum nodosum (1990), Biochim. Biophys. Acta, 1040, 192-198.
[Pelletier 1995] Pelletier, I.; Altenbuchner, J.; Mattes, R. A catalytic triad is required by the non-heme haloperoxidases to perform halogenation (1995), Biochim. Biophys. Acta, 1250, 149-157.
[Krenn 1988] Krenn, B.E.; Plat, H.; Wever, R. Purification and some characteristics of a non-haem bromoperoxidase from Streptomyces aureofaciens (1988), Biochim. Biophys. Acta, 952, 255-260.
[Butler 1998] Butler, A. Vanadium haloperoxidases (1998), Curr. Opin. Chem. Biol., 2, 279-285.
[Itoh 1988] Itoh, N.; Hasan, A.K.; Izumi, Y.; Yamada, H. Substrate specificity, regiospecificity and stereospecificity of halogenation reactions catalyzed by non-heme-type bromoperoxidase of Corallina pilulifera (1988), Eur. J. Biochem., 172, 477-484.
[Zeiner 1988] Zeiner, R.; van Pee, K.H.; Lingens, F. Purification and partial characterization of multiple bromoperoxidases from Streptomyces griseus (1988), J. Gen. Microbiol., 134, 3141-3149.
[Knoch 1989] Knoch, M.; van Pee, K.H.; Vining, L.C.; Lingens, F. Purification, properties and immunological detection of a bromoperoxidase-catalase from Streptomyces venezuelae and from a chloramphenicol-nonproducing mutant (1989), J. Gen. Microbiol., 135, 2493-2502.
[Weng 1991] Weng, M.; Pfeifer, O.; Krauss, S.; Lingens, F.; van Pee, K.H. Purification, characterization and comparison of two non-haem bromoperoxidases from Streptomyces aureofaciens ATCC 10762 (1991), J. Gen. Microbiol., 137, 2539-2546.
[Pfeifer 1992] Pfeifer, O.; Pelletier, I.; Altenbuchner, J.; van Pee, K.H. Molecular cloning and sequencing of a non-haem bromoperoxidase gene from Streptomyces aureofaciens ATCC 10762 (1992), J. Gen. Microbiol., 138, 1123-1131.
[Hara 1998] Hara, I.; Sakurai, T. Isolation and characterization of vanadium bromoperoxidase from a marine macroalga, Ecklonia stolonifera (1998), J. Inorg. Biochem., 72, 23-28.
[Carter 2002] Carter, J.N.; Beatty, K.E.; Simpson, M.T.; Butler, A. Reactivity of recombinant and mutant vanadium bromoperoxidase from the red alga Corallina officinalis (2002), J. Inorg. Biochem., 91, 59-69.
[Pelletier 1994] Pelletier, I.; Pfeifer, O.; Altenbuchner, J.; van Pee, K.H. Cloning of a second non-haem bromoperoxidase gene from Streptomyces aureofaciens ATCC 10762: sequence analysis, expression in Streptomyces lividans and enzyme purification (1994), Microbiology, 140, 509-516.
[Almeida 2001] Almeida, M.; Filipe, S.; Humanes, M.; Maia, M.F.; Melo, R.; Severino, N.; da Silva, J.A.; Frausto da Silva, J.J.; Wever, R. Vanadium haloperoxidases from brown algae of the Laminariaceae family (2001), Phytochemistry, 57, 633-642.
[Ohsawa 2001] Ohsawa, N.; Ogata, Y.; Okada, N.; Itoh, N. Physiological function of bromoperoxidase in the red marine alga, Corallina pilulifera: production of bromoform as an allelochemical and the simultaneous elimination of hydrogen peroxide (2001), Phytochemistry, 58, 683-692.
[Ohshiro 2002] Ohshiro, T.; Hemrika, W.; Aibara, T.; Wever, R.; Izumi, Y. Expression of the vanadium-dependent bromoperoxidase gene from a marine macro-alga Corallina pilulifera in Saccharomyces cerevisiae and characterization of the recombinant enzyme (2002), Phytochemistry, 60, 595-601.
[Coupe 2007] Coupe, E.E.; Smyth, M.G.; Fosberry, A.P.; Hall, R.M.; Littlechild, J.A. The dodecameric vanadium-dependent haloperoxidase from the marine algae Corallina officinalis: Cloning, expression, and refolding of the recombinant enzyme (2007), Protein Expr. Purif., 52, 265-272.
[Kamenarska 2007] Kamenarska, Z.; Taniguchi, T.; Ohsawa, N.; Hiraoka, M.; Itoh, N. A vanadium-dependent bromoperoxidase in the marine red alga Kappaphycus alvarezii (Doty) Doty displays clear substrate specificity (2007), Phytochemistry, 68, 1358-1366.
[Littlechild 2009] Littlechild, J.; Garcia Rodriguez, E.; Isupov, M. Vanadium containing bromoperoxidase--insights into the enzymatic mechanism using X-ray crystallography (2009), J. Inorg. Biochem., 103, 617-621.
[Waller 2008] Waller, M.P.; Geethalakshmi, K.R.; Buehl, M. 51V NMR chemical shifts from quantum-mechanical/molecular-mechanical models of vanadium bromoperoxidase (2008), J. Phys. Chem. B, 112, 5813-5823.
[Geethalakshmi 2009] Geethalakshmi, K.R.; Waller, M.P.; Thiel, W.; Buehl, M. 51V NMR chemical shifts calculated from QM/MM models of peroxo forms of vanadium haloperoxidases (2009), J. Phys. Chem. B, 113, 4456-4465.
[Hartung 2008] Hartung, J.; Bruecher, O.; Hach, D.; Schulz, H.; Vilter, H.; Ruick, G. Bromoperoxidase activity and vanadium level of the brown alga Ascophyllum nodosum (2008), Phytochemistry, 69, 2826-2830.
[Hartung 2009] Hartung, J.; Dumont, Y.; Greb, M.; Hach, D.; Koehler, F.; Schulz, H.; Casny, M.; Rehder, D.; Vilter, H. On the reactivity of bromoperoxidase I (Ascophyllum nodosum) in buffered organic media: Formation of carbon bromine bonds (2009), Pure Appl. Chem., 81, 1251-1264.
[Chen 2009] Chen, B.; Cai, Z.; Wu, W.; Huang, Y.; Pleiss, J.; Lin, Z. Morphing activity between structurally similar enzymes: From heme-free bromoperoxidase to lipase (2009), Biochemistry, 48, 11496-11504.
[Zhang 2011] Zhang, B.; Cao, X.; Cheng, X.; Wu, P.; Xiao, T.; Zhang, W. Efficient purification with high recovery of vanadium bromoperoxidase from Corallina officinalis (2011), Biotechnol. Lett., 33, 545-548.
[Wischang 2011] Wischang, D.; Hartung, J.; Hahn, T.; Ulber, R.; Stumpf, T.; Fecher-Trost, C. Vanadate(v)-dependent bromoperoxidase immobilized on magnetic beads as reusable catalyst for oxidative bromination (2011), Green Chem., 13, 102-108.
[Johnson 2011] Johnson, T.; Palenik, B.; Brahamsha, B. Characterization of a functional vanadium-dependent bromoperoxidase in the marine cyanobacterium synechococcus SP. CC9311 (2011), J. Phycol., 47, 792-801.
[Baharum 2013] Baharum, H.; Chu, W.C.; Teo, S.S.; Ng, K.Y.; Rahim, R.A.; Ho, C.L. Molecular cloning, homology modeling and site-directed mutagenesis of vanadium-dependent bromoperoxidase (GcVBPO1) from Gracilaria changii (Rhodophyta) (2013), Phytochemistry, 92, 49-59.
[Wischang 2012] Wischang, D.; Hartung, J. Bromination of phenols in bromoperoxidase-catalyzed oxidations (2012), Tetrahedron, 68, 9456-9463.
[Weyand 1996] Weyand, M.; Hecht, H.J.; Vilter, H.; Schomburg, D. Crystallization and preliminary X-ray analysis of a vanadium-dependent peroxidase from Ascophyllum nodosum (1996), Acta Crystallogr. Sect. D, 52, 864-865.
[Weyand 1999] Weyand, M.; Hecht, H.; Kiess, M.; Liaud, M.; Vilter, H.; Schomburg, D. X-ray structure determination of a vanadium-dependent haloperoxidase from Ascophyllum nodosum at 2.0 A resolution (1999), J. Mol. Biol., 293, 595-611.
[Kaneko 2014] Kaneko, K.; Washio, K.; Umezawa, T.; Matsuda, F.; Morikawa, M.; Okino, T. cDNA cloning and characterization of vanadium-dependent bromoperoxidases from the red alga Laurencia nipponica (2014), Biosci. Biotechnol. Biochem., 78, 1310-1319 .
[Matsuda 2015] Matsuda, R.; Ozgur, R.; Higashi, Y.; Takechi, K.; Takano, H.; Takio, S. Preferential expression of a bromoperoxidase in sporophytes of a red alga, Pyropia yezoensis (2015), Mar. Biotechnol., 17, 199-210 .
[Ranjan 2016] Ranjan, B.; Satyanarayana, T. Recombinant HAP phytase of the thermophilic mold Sporotrichum thermophile expression of the codon-optimized phytase gene in Pichia pastoris and applications (2016), Mol. Biotechnol., 58, 137-147 .
[Radlow 2018] Radlow, M.; Czjzek, M.; Jeudy, A.; Dabin, J.; Delage, L.; Leblanc, C.; Hartung, J. X-ray diffraction and density functional theory provide insight into vanadate binding to homohexameric bromoperoxidase II and the mechanism of bromide oxidation (2018), ACS Chem. Biol., 13, 1243-1259 .
[China 2019] China, H.; Ogino, H. A useful propionate cofactor enhancing activity for organic solvent-tolerant recombinant metal-free bromoperoxidase (perhydrolase) from Streptomyces aureofaciens (2019), Biochem. Biophys. Res. Commun., 516, 327-332 .
[Debnath 2018] Debnath, M.; Dolai, M.; Pal, K.; Bhunya, S.; Paul, A.; Lee, H.M.; Ali, M. Mono- and dinuclear oxidovanadium(V) complexes of an amine-bis(phenolate) ligand with bromoperoxidase activities synthesis, characterization, catalytic, kinetic and computational studies (2018), Dalton Trans., 47, 2799 .
[Wang 2019] Wang, K.; Huang, X.; Lin, K. Multiple catalytic roles of chloroperoxidase in the transformation of phenol products and pathways (2019), Ecotoxicol. Environ. Saf., 179, 96-103 .
[Chen 2018] Chen, Y.; Lin, K.; Chen, D.; Wang, K.; Zhou, W.; Wu, Y.; Huang, X. Formation of environmentally relevant polyhalogenated carbazoles from chloroperoxidase-catalyzed halogenation of carbazole (2018), Environ. Pollut., 232, 264-273 .
[Archer 2019] Archer, S.; Posman, K.; DeStefano, J.; Harrison, A.; Ladina, A.; Cheff, E.; Witt, D. Fluorescent detection of bromoperoxidase activity in microalgae and planktonic microbial communities using aminophenyl fluorescein (2019), Front. Mar. Sci., 6, 68 .
[McLauchlan 2018] McLauchlan, C.C.; Murakami, H.A.; Wallace, C.A.; Crans, D.C. Coordination environment changes of the vanadium in vanadium-dependent haloperoxidase enzymes (2018), J. Inorg. Biochem., 186, 267-279 .
[Undiano 2021] Undiano, E.; Roman, R.; Miranda-Molina, A.; Ayala, M. Halogenation of estrogens catalysed by a fungal chloroperoxidase (2021), Nat. Prod. Res., FEHLT, 0000 .
[Biswal 2019] Biswal, D.; Pramanik, N.; Drew, M.; Jangra, N.; Maurya, M.; Kundu, M.; Sil, P.; Chakrabarti, S. Synthesis, crystal structure, DFT calculations, protein interaction, anticancer potential and bromoperoxidase mimicking activity of oxidoalkoxidovanadium(V) complexes (2019), New J. Chem., 43, 17783-17800 .